an oxidized thioredoxin 1 (cpd48855) in ModelSEED biochemistry

formula C10H13N4O4R4S2, charge 1; SMILES *[NH2+]C1CSSCC(C(*)=O)NC(=O)C(*)NC(=O)C(*)NC1=O

MetaCyc Ox-thioredoxins-1

Formed in:
- a reduced thioredoxin 1 [inside] + an [oxidized DsbC protein] [outside] <=> an oxidized thioredoxin 1 [inside] + a [reduced DsbC protein] [outside] (rxn57340)
Consumed in:
- an oxidized thioredoxin 1 [inside] + a [reduced DsbD protein] [outside] <=> a reduced thioredoxin 1 [inside] + an [oxidized DsbD protein] [outside] (rxn57341)